ModelSEED biochemistry: compounds

kitamycin A (cpd47836): formula C23H32N2O8, charge 0, mass 464.514; SMILES CCCCCC[C@H]1C(=O)O[C@H](C)[C@H](NC(=O)c2cccc(NC=O)c2O)C(=O)O[C@@H](C)[C@@H]1O; InChIKey GTUQGSSCDLWNEE-KZYWPTACSA-N; MetaCyc CPD-25677
urauchimycin A (cpd47837): formula C22H30N2O8, charge 0, mass 450.488; SMILES CCC(C)C[C@H]1C(=O)O[C@H](C)[C@H](NC(=O)c2cccc(NC=O)c2O)C(=O)O[C@@H](C)[C@@H]1O; InChIKey UXCOEHGXGSWISO-QYZQHXPYSA-N; MetaCyc CPD-25680
urauchimycin D (cpd47838): formula C18H22N2O8, charge 0, mass 394.38; SMILES C[C@@H]1OC(=O)[C@@H](NC(=O)c2cccc(NC=O)c2O)[C@@H](C)OC(=O)[C@H](C)[C@H]1O; InChIKey JRXRIJJCOQAFOC-ABPHAOMWSA-N; MetaCyc CPD-25683
kitamycin B (cpd47840): formula C24H34N2O8, charge 0, mass 478.541; SMILES CCC(C)CCC[C@H]1C(=O)O[C@H](C)[C@H](NC(=O)c2cccc(NC=O)c2O)C(=O)O[C@@H](C)[C@@H]1O; InChIKey OSEINYDTSOTOCB-FMAHVYICSA-N; MetaCyc CPD-25678
urauchimycin C (cpd47841): formula C19H24N2O8, charge 0, mass 408.407; SMILES CC[C@H]1C(=O)O[C@H](C)[C@H](NC(=O)c2cccc(NC=O)c2O)C(=O)O[C@@H](C)[C@@H]1O; InChIKey LUUUIGNPOWYNDX-QPTZUFNXSA-N; MetaCyc CPD-25682
alpha-D-gulofuranose (cpd47842): formula C6H12O6, charge 0, mass 180.157; SMILES OC[C@@H](O)[C@@H]1O[C@H](O)[C@H](O)[C@@H]1O; InChIKey AVVWPBAENSWJCB-RDQKPOQOSA-N; MetaCyc CPD-25006
beta-D-gulofuranose (cpd47844): formula C6H12O6, charge 0, mass 180.157; SMILES OC[C@@H](O)[C@@H]1O[C@@H](O)[C@H](O)[C@@H]1O; InChIKey AVVWPBAENSWJCB-FDROIEKHSA-N; MetaCyc CPD-25007
mannose-1P (cpd47845): MetaCyc MP
D-tagatofuranose 1-phosphate (cpd47847): formula C6H11O9P, charge -2, mass 258.121; SMILES O=P([O-])([O-])OCC1(O)O[C@H](CO)[C@H](O)[C@@H]1O; InChIKey RHKKZBWRNHGJEZ-OEXCPVAWSA-L; synonyms D-tagatofuranose 1P; MetaCyc CPD-24929; reaction: keto-D-tagatose 1-phosphate <=> D-tagatofuranose 1-phosphate (rxn59088)
alpha-D-psicopyranose (cpd47848): formula C6H12O6, charge 0, mass 180.157; SMILES OC[C@]1(O)OC[C@@H](O)[C@@H](O)[C@H]1O; InChIKey LKDRXBCSQODPBY-KAZBKCHUSA-N; synonyms (2S,3R,4R,5R)-2-(hydroxymethyl)oxane-2,3,4,5-tetrol; MetaCyc CPD-22820
(2R)-2-[adenine-3'-phospho]-(1-aminopropane) (cpd47849): formula C13H21N6O7P, charge 0, mass 404.319; SMILES C[C@H](C[NH3+])OP(=O)([O-])O[C@H]1[C@@H](O)[C@H](n2cnc3c(N)ncnc32)O[C@@H]1CO; InChIKey KXUFOSZGHADTFL-KWGHVAAJSA-N; MetaCyc CPD-24493; reaction: Adenosylcobyric acid + (2R)-2-[adenine-3'-phospho]-(1-aminopropane) => H2O + H+ + Coalpha-[alpha-(adenin-7-yl)]-Cobeta-adenosylcobamide (rxn60056)
beta-D-psicopyranose (cpd47850): formula C6H12O6, charge 0, mass 180.157; SMILES OC[C@@]1(O)OC[C@@H](O)[C@@H](O)[C@H]1O; InChIKey LKDRXBCSQODPBY-KVTDHHQDSA-N; MetaCyc CPD-22819
alpha3,alpha11-dimethoxyxanthommatin (cpd47851): formula C22H17N3O8, charge 0, mass 451.392; SMILES COC(=O)c1cc(=O)c2c3nc4c(C(=O)C[C@H]([NH3+])C(=O)OC)cccc4oc-3cc(=O)c2[n-]1; InChIKey DCPSLSBBTQLBBB-JTQLQIEISA-N; MetaCyc CPD-24275; reaction: H+ + Methanol + alpha3-methoxyxanthommatin <=> H2O + alpha3,alpha11-dimethoxyxanthommatin (rxn57787)
beta-L-psicopyranose (cpd47852): formula C6H12O6, charge 0, mass 180.157; SMILES OC[C@]1(O)OC[C@H](O)[C@H](O)[C@@H]1O; InChIKey LKDRXBCSQODPBY-BXKVDMCESA-N; MetaCyc CPD-24967
alpha-L-psicopyranose (cpd47853): formula C6H12O6, charge 0, mass 180.157; SMILES OC[C@@]1(O)OC[C@H](O)[C@H](O)[C@@H]1O; InChIKey LKDRXBCSQODPBY-OMMKOOBNSA-N; MetaCyc CPD-24966
alpha-D-lyxofuranose (cpd47854): formula C5H10O5, charge 0, mass 150.131; SMILES OC[C@H]1O[C@H](O)[C@@H](O)[C@H]1O; InChIKey HMFHBZSHGGEWLO-STGXQOJASA-N; MetaCyc CPD-24949
beta-D-lyxofuranose (cpd47855): formula C5H10O5, charge 0, mass 150.131; SMILES OC[C@H]1O[C@@H](O)[C@@H](O)[C@H]1O; InChIKey HMFHBZSHGGEWLO-MGCNEYSASA-N; MetaCyc CPD-24950
ethyl (3S)-4-chloro-3-hydroxybutanoate (cpd47857): formula C6H11ClO3, charge 0, mass 166.604; SMILES CCOC(=O)C[C@H](O)CCl; InChIKey ZAJNMXDBJKCCAT-YFKPBYRVSA-N; MetaCyc CPD-23512
dehydrohomospermidine (cpd47858): formula C8H22N3, charge 3, mass 160.282; SMILES [NH3+]CCC/C=[NH+]/CCCC[NH3+]; InChIKey LCXSEVFWDVGICR-YRNVUSSQSA-Q; MetaCyc CPD-23335
alpha-L-glycero-L-galacto-octulonopyranose 1-phosphate (cpd47860): formula C8H12O12P, charge -3, mass 331.149; SMILES O=C([O-])C(O)[C@@H]1O[C@](O)(COP(=O)([O-])[O-])[C@@H](O)[C@H](O)[C@@H]1O; InChIKey KLAGXNBGVIGCJT-FQUPZXJWSA-K; synonyms (2R,3R,4S,5R,6S)-2,3,4,5,6-pentahydroxy-7-oxo-8-(phosphooxy)octanoate; MetaCyc CPD-23428
keto-L-glycero-L-galacto-octuluronate-1-phosphate (cpd47861): formula C8H12O12P, charge -3, mass 331.149; SMILES O=C(COP(=O)([O-])[O-])[C@@H](O)[C@H](O)[C@H](O)[C@@H](O)[C@@H](O)C(=O)[O-]; InChIKey JTUHBCYMDBCALD-VOQCIKJUSA-K; MetaCyc CPD-23689
glycerol-di-archaetidyl-cardiolipin (cpd47862): formula C89H180O13P2, charge -2, mass 1520.341; SMILES CC(C)CCC[C@@H](C)CCC[C@@H](C)CCC[C@@H](C)CCOC[C@H](COP(=O)([O-])OCC(O)COP(=O)([O-])OC[C@@H](COCC[C@H](C)CCC[C@H](C)CCC[C@H](C)CCCC(C)C)OCC[C@H](C)CCC[C@H](C)CCC[C@H](C)CCCC(C)C)OCC[C@H](C)CCC[C@H](C)CCC[C@H](C)CCCC(C)C; InChIKey SQGBWVNCNCINNV-MULSSDNYSA-L; MetaCyc CPD-25566; reaction: 2 2,3-di-O-phytanyl-sn-glycerol-1-phospho-3'-sn-glycerol <=> Glycerol + glycerol-di-archaetidyl-cardiolipin (rxn58882)
phenyllactylglucose (cpd47863): formula C15H20O8, charge 0, mass 328.318; SMILES O=C(O[C@H]1O[C@H](CO)[C@@H](O)C(O)[C@H]1O)[C@H](O)Cc1ccccc1; InChIKey DQDHUJRGSAIBJC-KLPUPAHNSA-N; MetaCyc CPD-22988
2-deoxy-alpha-D-ribofuranose (cpd47864): formula C5H10O4, charge 0, mass 134.132; SMILES OC[C@H]1O[C@H](O)C[C@@H]1O; InChIKey PDWIQYODPROSQH-LMVFSUKVSA-N; MetaCyc CPD-22286
2-deoxy-beta-D-ribofuranose (cpd47865): formula C5H10O4, charge 0, mass 134.132; SMILES OC[C@H]1O[C@@H](O)C[C@@H]1O; InChIKey PDWIQYODPROSQH-VPENINKCSA-N; MetaCyc CPD-22287
2-deoxy-beta-D-ribopyranose (cpd47866): formula C5H10O4, charge 0, mass 134.132; SMILES O[C@@H]1CO[C@@H](O)C[C@@H]1O; InChIKey ZVQAVWAHRUNNPG-VPENINKCSA-N; MetaCyc CPD-22231; reaction: 2 Cytochromes-C-Oxidized + 2-deoxy-beta-D-ribopyranose <=> 2 H+ + 2 Cytochromes-C-Reduced + 2-deoxy-ribono-1,5-lactone (rxn58325)
keto-D-tagatose 1,6-bisphosphate (cpd47867): formula C6H10O12P2, charge -4, mass 336.085; SMILES O=C(COP(=O)([O-])[O-])[C@@H](O)[C@@H](O)[C@H](O)COP(=O)([O-])[O-]; InChIKey XPYBSIWDXQFNMH-PQLUHFTBSA-J; synonyms 1,6-di-O-phosphono-D-tagatose; MetaCyc CPD-24489
N-hydroxy-L-pipecolate (cpd47869): formula C6H10NO3, charge -1, mass 144.15; SMILES O=C([O-])[C@@H]1CCCCN1O; InChIKey SEWARTPIJFHCRP-YFKPBYRVSA-M; synonyms (2S)-1-hydroxypiperidine-2-carboxylate; NN-hydroxy-L-pipecolic acid; MetaCyc CPD-22664; reaction: NADH + O2 + L-Pipecolate => H2O + NAD + N-hydroxy-L-pipecolate (rxn60484)
alpha-D-xylofuranose (cpd47870): formula C5H10O5, charge 0, mass 150.131; SMILES OC[C@H]1O[C@H](O)[C@H](O)[C@H]1O; InChIKey HMFHBZSHGGEWLO-LECHCGJUSA-N; MetaCyc CPD-25024
beta-D-xylofuranose (cpd47871): formula C5H10O5, charge 0, mass 150.131; SMILES OC[C@H]1O[C@@H](O)[C@H](O)[C@H]1O; InChIKey HMFHBZSHGGEWLO-KKQCNMDGSA-N; MetaCyc CPD-25025
10-N-nonyl acridine orange (cpd47872): formula C26H38N3, charge 1, mass 392.606; SMILES CCCCCCCCC[n+]1c2cc(N(C)C)ccc2cc2ccc(N(C)C)cc21; InChIKey CHKMESCAQLVOQU-UHFFFAOYSA-N; MetaCyc CPD-22418
7S-hydroxy-(4Z,8E,10Z,13Z,16Z,19Z)-docosahexaenoate (cpd47875): formula C22H31O3, charge -1, mass 343.485; SMILES CC/C=C\C/C=C\C/C=C\C/C=C\C=C\[C@@H](O)C/C=C\CCC(=O)[O-]; InChIKey OZXAIGIRPOOJTI-VPNHEHDPSA-M; synonyms (7S)-hydroxy-(4Z,8E,10Z,13Z,16Z,19Z)-docosahexaenoate; 7S-HDHA; 7S-HDHA(1-); 7S-hydroxy-22:6n-3(1-); MetaCyc CPD66-108; reaction: O2 + 7S-hydroxy-(4Z,8E,10Z,13Z,16Z,19Z)-docosahexaenoate => (7S,17S)-HHpDHA (rxn60665)
nhatrangin B (cpd47877): formula C21H30BrO8, charge -1, mass 490.367; SMILES CO[C@@H](CC[C@H](C)[C@@H](OC(=O)C[C@@H](O)[C@@H](C)O)[C@@H](C)C(=O)[O-])c1cc(O)ccc1Br; InChIKey ZMDNPAXGEYVRDA-WVQPDWTRSA-M; MetaCyc CPD-21920
N-formyl-alpha-D-perosamine (cpd47880): formula C7H13NO5, charge 0, mass 191.183; SMILES C[C@H]1O[C@H](O)[C@@H](O)[C@@H](O)[C@@H]1NC=O; InChIKey KAJHPVUZWACAHM-VEIUFWFVSA-N; synonyms 4-formamido-4,6-dideoxy-alpha-D-mannopyranose; MetaCyc CPD-24443
N-formyl-beta-D-perosamine (cpd47882): formula C7H13NO5, charge 0, mass 191.183; SMILES C[C@H]1O[C@@H](O)[C@@H](O)[C@@H](O)[C@@H]1NC=O; InChIKey KAJHPVUZWACAHM-ULQPCXBYSA-N; synonyms 4-formamido-4,6-dideoxy-beta-D-mannopyranose; MetaCyc CPD-24444
aldehydo-2-keto-3-deoxynonanoate (cpd47883): MetaCyc CPD0-2702
ferrocenium (cpd47884): formula C10H10Fe, charge 1, mass 186.036; SMILES [CH]12[CH]3[CH]4[CH]5[CH]1[Fe+]23451678[CH]2[CH]1[CH]6[CH]7[CH]28; InChIKey RNHLZLNIRNFXIK-UHFFFAOYSA-N; MetaCyc CPD-21743
2-cis-octenoyl-CoA (cpd47885): MetaCyc CPD0-2679
tubotaiwine (cpd47886): formula C20H25N2O2, charge 1, mass 324.422; SMILES CC[C@H]1C2CC[NH+]3CC[C@@]4(C(=C2C(=O)OC)Nc2ccccc24)[C@@H]13; InChIKey RLAKWLFUMAABBE-BMWAJPDPSA-O; MetaCyc CPD-21565
(-)-jasmonoyl-L-alanine (cpd47888): formula C15H22NO4, charge -1, mass 280.343; SMILES CC/C=C\C[C@H]1C(=O)CC[C@@H]1CC(=O)N[C@@H](C)C(=O)[O-]; InChIKey GQOBLZKNJFFBSM-PWUVMTTMSA-M; MetaCyc CPD-22319
hematommoyl alcohol (cpd47890): formula C9H9O5, charge -1, mass 197.167; SMILES Cc1cc(O)c(CO)c(O)c1C(=O)[O-]; InChIKey PPAZCROMDLBWCE-UHFFFAOYSA-M; synonyms 2,4-dihydroxy-3-(hydroxymethyl)-6-methylbenzoate; haematommoyl alcohol; MetaCyc CPD-25037
miltefosine (cpd47891): formula C21H46NO4P, charge 0, mass 407.572; SMILES CCCCCCCCCCCCCCCCOP(=O)([O-])OCC[N+](C)(C)C; InChIKey PQLXHQMOHUQAKB-UHFFFAOYSA-N; synonyms hexadecylphosphocholine; MetaCyc CPD-22392
2,4,5-trihydroxybenzoate (cpd47892): formula C7H5O5, charge -1, mass 169.113; SMILES O=C([O-])c1cc(O)c(O)cc1O; InChIKey GPDXFYPVHRESMA-UHFFFAOYSA-M; MetaCyc CPD-22739
2-hydroxy-5-(hydroxymethyl)benzoate (cpd47893): formula C8H7O4, charge -1, mass 167.141; SMILES O=C([O-])c1cc(CO)ccc1O; InChIKey IHKBGCFBEGPHQF-UHFFFAOYSA-M; MetaCyc CPD-22737
1-(2,4,6-trihydroxy-3-methylphenyl)ethanone (cpd47895): formula C9H10O4, charge 0, mass 182.176; SMILES CC(=O)c1c(O)cc(O)c(C)c1O; InChIKey HMKDVYBWQMUYGA-UHFFFAOYSA-N; synonyms 1-(2,4,6-trihydroxy-3-methylphenyl)ethan-1-one; methylphloracetophenone; MetaCyc CPD-25232
tetflupyrolimet (cpd47896): formula C19H16F4N2O2, charge 0, mass 380.341; SMILES CN1C[C@H](c2cccc(C(F)(F)F)c2)[C@@H](C(=O)Nc2ccccc2F)C1=O; InChIKey QQDYOLJZDUADHV-CJNGLKHVSA-N; synonyms (3S,4S)-2'-fluoro-1-methyl-2-oxo-4-(alpha,alpha,alpha-trifluoro-m-tolyl)pyrrolidine-3-carboxanilide; (3S,4S)-2'-fluoro-1-methyl-2-oxo-4-[3-(trifluoromethyl)phenyl]pyrrolidine-3-carboxanilide; (3S,4S)-N-(2-fluorophenyl)-1-methyl-2-oxo-4-[3-(trifluoromethyl)phenyl]-3-pyrrolidinecarboxamide; (3S,4S)-N-(2-fluorophenyl)-1-methyl-2-oxo-4-[3-(trifluoromethyl)phenyl]pyrrolidine-3-carboxamide; MetaCyc CPD-25710
2,4-dihydroxybenzoate (cpd47897): formula C7H5O4, charge -1, mass 153.114; SMILES O=C([O-])c1ccc(O)cc1O; InChIKey UIAFKZKHHVMJGS-UHFFFAOYSA-M; synonyms 2-carboxy-5-hydroxyphenolate; 4-hydroxysalicylate; MetaCyc CPD-22738; reaction: H2O + 2-hydroxy-6-oxo-6-(2,4-dihydroxyphenyl)-hexa-2,4-dienoate => H+ + (2Z)-2-hydroxypenta-2,4-dienoate + 2,4-dihydroxybenzoate (rxn57181)
beta-D-sorbofuranose (cpd47899): formula C6H12O6, charge 0, mass 180.157; SMILES OC[C@H]1O[C@](O)(CO)[C@H](O)[C@H]1O; InChIKey RFSUNEUAIZKAJO-JGWLITMVSA-N; MetaCyc CPD-24974
alpha-D-sorbofuranose (cpd47900): formula C6H12O6, charge 0, mass 180.157; SMILES OC[C@H]1O[C@@](O)(CO)[C@H](O)[C@H]1O; InChIKey RFSUNEUAIZKAJO-MOJAZDJTSA-N; MetaCyc CPD-24973
xyloisofagomine (cpd47901): formula C5H12NO2, charge 1, mass 118.155; SMILES O[C@@H]1CC[NH2+]C[C@H]1O; InChIKey IZXWMVPZODQBRB-RFZPGFLSSA-O; MetaCyc CPD-23530
2-amino-delta2-thiazoline-4-carboxylate (cpd47902): formula C4H6N2O2S, charge 0, mass 146.164; SMILES [NH2+]=C1NC(C(=O)[O-])CS1; InChIKey VHPXSBIFWDAFMB-UHFFFAOYSA-N; synonyms 2-amino-4,5-dihydro-1,3-thiazole-4-carboxylate; L-2-amino-thiazoline-4-carboxylate; L-2-amino-thiazoline-4-carboxylic acid; MetaCyc CPD-24450; reaction: H2O + 2-amino-delta2-thiazoline-4-carboxylate => H+ + N-carbamoyl-L-cysteine (rxn58167)